# isoflavone-7-O-methyltransferase
KEGG ortholog K13262
EC: 2.1.1.150

Reactions catalysed:
- Genistein + S-Adenosyl-L-methionine <=> Prunetin + S-Adenosyl-L-homocysteine (R06794)
- Daidzein + S-Adenosyl-L-methionine <=> Isoformononetin + S-Adenosyl-L-homocysteine (R07724)

Pathways:
- Isoflavonoid biosynthesis (map00943)
- Biosynthesis of secondary metabolites (map01110)

Functional classification:
- Enzymes > 2. Transferases > 2.1  Transferring one-carbon groups > 2.1.1  Methyltransferases > 2.1.1.150  isoflavone 7-O-methyltransferase

Cross-references:
- GO: 0033800

References:
- He XZ et al. Stress responses in alfalfa (Medicago sativa L). XXII. cDNA cloning and characterization of an elicitor-inducible isoflavone 7-O-methyltransferase. Plant Mol Biol 36:43-54 (1998) PMID:9484461
